transl regul

Organism: Plasmodium falciparum 3D7
Source: Malaria Parasite Metabolic Pathways (MPMP)

Roles in the map and the genes that fill them:
- PF3D7_0814200: DNA/RNA-binding protein Alba 1
- PF3D7_1010200: DNA2/NAM7 helicase, putative
- PF3D7_1125300: DNA-directed RNA polymerase
- PF3D7_1226600: proliferating cell nuclear antigen 2
- PF3D7_1346300
- PF3D7_1347500: DNA/RNA-binding protein Alba 4
- PF3D7_1361900: proliferating cell nuclear antigen 1
- PF3D7_1444500: eukaryotic initiation factor 2alpha kinase 1
- PF3D7_1450300
- PF3D7_1467500: DNA/RNA-binding protein KIN17, putative
- PF3D7_1468700
- PF3D7_0209800
- PF3D7_0516300
- PF3D7_0604800: RAP protein, putative
- PF3D7_1471300: ckk domain-containing protein, putative
- PF3D7_0610100: pre-mRNA-splicing factor SLU7, putative
- PF3D7_0612600: cytoplasmic tRNA 2-thiolation protein 1, putative
- PF3D7_0619400: cell division cycle protein 48 homologue, putative
- PF3D7_0717400: queuine tRNA-ribosyltransferase, putative
- PF3D7_0804000: cactin homolog, putative
- PF3D7_0828200
- PF3D7_1019800: tRNA methyltransferase, putative
- PF3D7_1024600: RAP protein, putative
- PF3D7_1123600
- PF3D7_1123900: 13 kda ribonucleoprotein-associated protein, putative
- PF3D7_1126300: DnaJ protein, putative
- PF3D7_1143200: DnaJ protein, putative
- PF3D7_1205200: morn1-associated had phosphatase, putative
- PF3D7_1206600: DNA-directed RNA polymerase III subunit RPC2, putative
- PF3D7_1242200: queuine tRNA-ribosyltransferase, putative
- PF3D7_1310700: PhIL1-interacting protein PhIP
- PF3D7_1343200: tRNA guanosine-2'-O-methyltransferase, putative
- PF3D7_1453600
- PF3D7_0418700
- PF3D7_0403900: SET domain protein, putative
- PF3D7_0407900: AAA family ATPase, putative
- PF3D7_0904700: bacterial histone-like protein
- PF3D7_1224500: histone chaperone ASF1
- PF3D7_1203700: nucleosome assembly protein
- PF3D7_1367000: suppressor of kinetochore protein 1, putative
- PF3D7_1416100: protein SEY1, putative
- PF3D7_0219200: 40S ribosomal protein S30
- PF3D7_0307100: 40S ribosomal protein S12, putative
- PF3D7_0319600
- PF3D7_0323000
- PF3D7_0611700: 60S ribosomal protein L39
- PF3D7_0612100
- PF3D7_0705700: 40S ribosomal protein S29, putative
- PF3D7_0716800: eukaryotic translation initiation factor 3 subunit I, putative
- PF3D7_0815600: eukaryotic translation initiation factor 3 subunit G, putative
- PF3D7_0904400: signal peptidase complex subunit 3, putative
- PF3D7_0913200: elongation factor 1-beta
- PF3D7_0918300
- PF3D7_1026800: 40S ribosomal protein S2
- PF3D7_1103100: 60S acidic ribosomal protein P1, putative
- PF3D7_1130100: 60S ribosomal protein L38
- PF3D7_1130200: 60S ribosomal protein P0
- PF3D7_1142500: 60S ribosomal protein L28
- PF3D7_1144300: 60S ribosomal protein L41
- PF3D7_1204300: eukaryotic translation initiation factor 5A
- PF3D7_1308300: 40S ribosomal protein S27
- PF3D7_1317800: 40S ribosomal protein S19
- PF3D7_1332800: eukaryotic translation initiation factor 6, putative
- PF3D7_1341200: 60S ribosomal protein L18, putative
- PF3D7_1342000: 40S ribosomal protein S6
- PF3D7_1350100
- PF3D7_1357000: elongation factor 1-alpha
- PF3D7_1357200: glutamate--tRNA ligase
- PF3D7_1451100: elongation factor 2
- PF3D7_1460300: 60S ribosomal protein L29, putative
- PF3D7_0108000
- PF3D7_0207600: serine repeat antigen 5
- PF3D7_0207700
- PF3D7_0220100: DnaJ protein, putative
- PF3D7_0308200: T-complex protein 1 subunit eta
- PF3D7_0317000: proteasome subunit alpha type-3, putative
- PF3D7_0320300
- PF3D7_0322000: peptidyl-prolyl cis-trans isomerase
- PF3D7_0413600: 26S protease regulatory subunit 6B, putative; 26S proteasome AAA-ATPase subunit RPT3
- PF3D7_0501100: co-chaperone j domain protein jdp
- PF3D7_0505800: small ubiquitin-related modifier
- PF3D7_0608500: proteasome subunit alpha type-2, putative
- PF3D7_0621800: nascent polypeptide-associated complex subunit alpha, putative
- PF3D7_0627500: protein DJ-1
- PF3D7_0708400: heat shock protein 90
- PF3D7_0708800
- PF3D7_0726200: serine/threonine protein kinase, FIKK family
- PF3D7_0727400: proteasome subunit alpha type-5, putative
- PF3D7_0816600: chaperone protein ClpB1
- PF3D7_0818200: 14-3-3 protein
- PF3D7_0818900: PfHsp70-1
- PF3D7_0826700: receptor for activated c kinase
- PF3D7_0827900: protein disulfide isomerase
- PF3D7_0902000
- PF3D7_0917900: PfHsp70-2
- PF3D7_0919400: protein disulfide-isomerase pdi-trans
- PF3D7_0926000: protein kinase, putative
- PF3D7_0931800: proteasome subunit beta type-6, putative
- PF3D7_0934800: cAMP-dependent protein kinase catalytic subunit
- PF3D7_1011400: proteasome subunit beta type-5
- PF3D7_1015600: heat shock protein 60
- PF3D7_1115300: falcipain 2' cysteine proteinase falcipain 2b
- PF3D7_1115600: peptidyl-prolyl cis-trans isomerase
- PF3D7_1115700: cysteine proteinase falcipain 2a falcipain 2
- PF3D7_1116100
- PF3D7_1118200
- PF3D7_1132200: T-complex protein 1 subunit alpha
- PF3D7_1134000: PfHsp70-3
- PF3D7_1134100: protein disulfide isomerase, putative
- PF3D7_1222300: endoplasmin, putative
- PF3D7_1223100: cAMP-dependent protein kinase regulatory subunit
- PF3D7_1247400
- PF3D7_1247800: dipeptidyl aminopeptidase 2
- PF3D7_1252200: chitinase
- PF3D7_1311800: M1-family alanyl aminopeptidase
- PF3D7_1344200: PfHsp70-y
- PF3D7_1353800: proteasome subunit alpha type-4, putative
- PF3D7_1353900: proteasome subunit alpha type-7, putative
- PF3D7_1357800: T-complex protein 1 subunit delta, tcp-1-delta
- PF3D7_1360800: falcilysin
- PF3D7_1403900: serine/threonine protein phosphatase cpped1
